Riboflavin biosynthesis in Novosphingobium aromaticivorans (strain ATCC 700278 / DSM 12444 / CCUG 56034 / CIP 105152 / NBRC 16084 / F199)

Class: Cofactor biosynthesis

Sub-pathway: riboflavin from 2-hydroxy-3-oxobutyl phosphate and 5-amino-6-(D-ribitylamino)uracil
Step 1 of 2: 6,7-dimethyl-8-ribityllumazine synthase, gene ribH (Saro_2216), UniProt Q2G669, EC 2.5.1.78
  (2S)-2-hydroxy-3-oxobutyl phosphate + 5-amino-6-(D-ribitylamino)uracil = 6,7-dimethyl-8-(1-D-ribityl)lumazine + phosphate + 2 H2O + H(+) [RHEA:26152]
  Function: Catalyzes the formation of 6,7-dimethyl-8-ribityllumazine by condensation of 5-amino-6-(D-ribitylamino)uracil with 3,4-dihydroxy-2-butanone 4-phosphate. This is the penultimate step in the biosynthesis of riboflavin.
  Evidence for the pathway: by sequence model
